Regulon: RutR regulon
Species: Colwellia psychrerythraea 34H
Database: RegPrecise 3
Biological process: Pyrimidine utilization
Effector: Uracil
Regulator family: TetR
Regulator locus tag: CPS_1965, CPS_4876
Regulog: RutR - Alteromonadales
Regulator type: Transcription factor
Regulation mode: repressor
Size: 13 genes in 3 operons
Method: comparative genomics reconstruction; positions are relative to the first gene's start codon

Regulated operons:
Operon cdd-deoA
  Site: ACTTGACCATATGGTCAGCA at -70 (score 5.8)
  cdd (CPS_1969): Cytidine deaminase (EC 3.5.4.5)
  deoA (CPS_1970): Thymidine phosphorylase (EC 2.4.2.4)
Operon xdhA-xdhB-xdhC-allB-allC-pucL-pucM-allA-guaD
  Site: AGCTGACACTTGTGTCAACT at -94 (score 3.5)
  xdhA (CPS_4864): Xanthine dehydrogenase, iron-sulfur cluster and FAD-binding subunit A (1.17.1.4)
  xdhB (CPS_4865): Xanthine dehydrogenase, molybdenum binding subunit (EC 1.17.1.4)
  xdhC (CPS_4866): XdhC protein (assists in molybdopterin insertion into xanthine dehydrogenase)
  allB (CPS_4867): Allantoinase (EC 3.5.2.5)
  allC (CPS_4868): Allantoicase (EC 3.5.3.4)
  pucL (CPS_4869): Uricase (EC 1.7.3.3)
  pucM (CPS_4870): Hydroxyisourate hydrolase (EC 3.5.2.17)
  allA (CPS_4871): Ureidoglycolate hydrolase (EC 3.5.3.19)
  guaD (CPS_4872): Guanine deaminase (EC 3.5.4.3)
Operon udk-nupX
  Site: CTATGACCAACTGGTCAAGT at -182 (score 5.1)
  udk (CPS_1974): Uridine kinase (EC 2.7.1.48)
  nupX (CPS_1973): Nucleoside permease
